# (R)-3-hydroxybutyric acid
Type: small molecule
Organism: Homo sapiens
Identifier: ChEBI:17066

Targets:
- (R)-3-hydroxybutyric acid (small molecule) up-regulates the activity of acetoacetic acid (small molecule) as its precursor. PMID 40562122